# Serine/threonine-protein phosphatase 4 catalytic subunit (gene PPP4C, UniProt P60510, HMDBP08686, locus 16p11.2); also called PP-X, PP4C, Pp4, Protein phosphatase X

Organism: Homo sapiens
EC: 3.1.3.16
Location: Nucleus; Cytoplasm; Cytoplasm; cytoskeleton; centrosome
General function: Involved in hydrolase activity
Specific function: Protein phosphatase that is involved in many processes such as microtubule organization at centrosomes, maturation of spliceosomal snRNPs, apoptosis, DNA repair, tumor necrosis factor (TNF)-alpha signaling, activation of c-Jun N-terminal kinase MAPK8, regulation of histone acetylation, DNA damage checkpoint signaling, NF-kappa-B activation and cell migration. The PPP4C-PPP4R1 PP4 complex may play a role in dephosphorylation and regulation of HDAC3. The PPP4C-PPP4R2-PPP4R3A PP4 complex specifically dephosphorylates H2AFX phosphorylated on Ser-140 (gamma-H2AFX) generated during DNA replication and required for DNA double strand break repair. Dephosphorylates NDEL1 at CDK1 phosphorylation sites and negatively regulates CDK1 activity in interphase (By similarity). In response to DNA damage, catalyzes RPA2 dephosphorylation, an essential step for DNA repair since it allows the efficient RPA2-mediated recruitment of RAD51 to chromatin.
Domains: Metallophos (PF00149)

## Reactions
A phosphoprotein + Water = a protein + Phosphate (experimental data)

## Associated metabolites
Fe2+; Manganese; Phosphate; Calcium; Water

## Gene Ontology
Biological process: regulation of double-strand break repair via homologous recombination; microtubule cytoskeleton organization
Cellular component: centrosome; plasma membrane; nucleus; cytoplasm
Function: catalytic activity; hydrolase activity
Molecular function: protein serine/threonine phosphatase activity; NF-kappaB-inducing kinase activity; metal ion binding

## References
PMID 15489334, PMID 19413330, PMID 1336397, PMID 9837938, PMID 11698396, PMID 12934076, PMID 12668731, PMID 15331607, PMID 15805470, PMID 16085932, PMID 18758438, PMID 18487071, PMID 18715871, PMID 18347064, PMID 18614045